NGEF (neuronal guanine nucleotide exchange factor)
Gallus gallus, PhosphoSitePlus regulatory sites

Protein type: GEF; GEF, Rac/Rho
UniProt: Q5I1Y9

Modified sites with a known effect (1):
- Y17 phosphorylation: IEHIGLLyQEYRDKS | function: activity, induced | process: cell motility, altered; cytoskeletal reorganization | PMID 15848799
